rhodojaponin III
Bactrocera dorsalis, Comparative Toxicogenomics Database, MeSH C069461

Interactions in context:
- ORCO protein results in increased susceptibility to rhodojaponin III (PMID 24831178)

Effects on cell and tissue processes:
- ORCO protein promotes the reaction [rhodojaponin III results in decreased positive regulation of oviposition], in Genitalia, Female (PMID 24831178)
- rhodojaponin III results in decreased positive regulation of oviposition, in Genitalia, Female (PMID 24831178)
